benzaldehyde
Drosophila melanogaster, Comparative Toxicogenomics Database, MeSH C032175

Benzaldehyde binds to protein:
- Or43a (PMID 11481495)

Interactions in context:
- MYS results in increased susceptibility to benzaldehyde (PMID 16763085)

Effects on cell and tissue processes:
- benzaldehyde results in increased olfactory behavior (PMID 20797863)
- ORCO gene mutant form inhibits the reaction [benzaldehyde results in increased olfactory behavior] (PMID 20797863)
- benzaldehyde results in increased positive regulation of negative chemotaxis (PMID 20797863)
- ORCO gene mutant form inhibits the reaction [benzaldehyde results in increased positive regulation of negative chemotaxis] (PMID 20797863)
- benzaldehyde results in increased positive regulation of neuronal action potential, in Sensilla, Olfactory Receptor Neurons (PMID 20797863)
